Reaction: quinoline:acceptor 2-oxidoreductase (hydroxylating)
KEGG reaction R05152

[Equation]
Quinoline + Acceptor + H2O <=> 2(1H)-Quinolinone + Reduced acceptor

[Compounds]
H2O (C00001, H2O)
Acceptor (C00028)
Reduced acceptor (C00030)
Quinoline (C06413, C9H7N)
2(1H)-Quinolinone (C06415, C9H7NO)

[Substrate-product pairs]
Quinoline / 2(1H)-Quinolinone (RC00787)

[Enzymes]
quinoline 2-oxidoreductase (EC 1.3.99.17)

[Cross-references]
RHEA: 17752
